Text mining of the figure suggests these Homo sapiens genes: CBL, ITGAV, F2, COL11A2, GNAI3, FOS, GNAQ, CCR2, GNAS, IRAK2, TP53, SOCS1, STAT3, STAT1, SRF, ITGB3, RELA, LBP, NFATC1, RAF1, NFATC3, NRAS, RHOA, MAPKAPK2, MAPK14, MYD88, TNFRSF18, TNFRSF11B, KRAS, TLR4, GSK3B, BCL2, CYCS, FURIN, CHUK, BCL10, MAPK7

Caption: By using the tool microRNA Target Filter of QIAGEN’s Ingenuity Pathway Analysis (IPA®, QIAGEN Redwood City, www.qiagen.com/ingenuity), the software generated a network including the selected miRNAs and their mRNA targets, filtered by connective tissue disorders. Only targets experimentally observed and predicted with high confidence are shown and related by direct interactions with their specific miRNA regulators.
Paper: ‘Atherothrombosis-associated microRNAs in Antiphospholipid syndrome and Systemic Lupus Erythematosus patients’. C. Pérez-Sánchez, et al. Sci Rep. 2016;6:31375. PMC4977549, F1
Pathway figure: ‘Atherothrombosis-associated microRNAs in Antiphospholipid syndrome and Systemic Lupus Erythematosus patients’
